Action of methylxanthine (MTXs) in glioblastoma (GBM)
Methylxanthines: Potential Therapeutic Agents for Glioblastoma. Daniel Pérez-Pérez, et al. Pharmaceuticals (Basel). 2019 Sep;12(3):130. PMC6789489, Figure 1

Mechanisms of action of methylxanthine (MTXs) in glioblastoma (GBM). The figure shows common pathways regulated by MTXs (black arrows) including inhibition of phosphodiesterases (PDEs) (reducing the levels of cyclic Adenosine Monophosphate (cAMP)); regulation of cell proliferation (PI3K/AKT-mTOR); and cell death (caspase 3). Particularly, caffeine (blue arrows) promotes cell death (FOXO1-Bim); cell migration (by these proteins ROCK/FAK pathway, MAPK and cathepsin B); cell proliferation (NF-kB); cell cycle (pRB) and epigenetic mechanisms (HAT‒histone acetyltransferases and HDAC-1). Theobromine (orange arrow) regulates cell proliferation (ERK) and apoptosis (JNK and p38). Theophylline (green arrow) regulates cell differentiation (JAK/STAT3 pathway), the epigenetic mechanism (HDAC-2) and alternative splicing (SRSF3). The figure was designed using Servier Medical Art ©.

Automatic matches of the figure's words to Homo sapiens gene names (unchecked): MTOR, HDAC2, GFAP
